Reaction: 3-methylbut-2-enoyl-CoA (MNXM1363971) + a reduced electron-transfer flavoprotein (MNXM2229) = 3-methylbutanoyl-CoA (MNXM1363975) + an oxidized electron-transfer flavoprotein (MNXM53428)
Not balanced or not checked.
Compounds:
- 3-methylbut-2-enoyl-CoA (MNXM1363971; chebi:57344), C26H38N7O17P3S, charge -4, SMILES CC(C)=CC(=O)SCCNC(=O)CCNC(=O)[C@H](O)C(C)(C)COP(=O)([O-])OP(=O)([O-])OC[C@H]1O[C@@H](N2C=NC3=C2N=CN=C3N)[C@H](O)[C@@H]1OP(=O)([O-])[O-]
- a reduced electron-transfer flavoprotein (MNXM2229; metacycM:ETF-Reduced), C13H13N4O2*, charge 0, SMILES [*]CN1C2=C(C=C(C)C(C)=C2)NC2=C1NC(=O)NC2=O
- 3-methylbutanoyl-CoA (MNXM1363975; chebi:57345), C26H40N7O17P3S, charge -4, SMILES CC(C)CC(=O)SCCNC(=O)CCNC(=O)[C@H](O)C(C)(C)COP(=O)([O-])OP(=O)([O-])OC[C@H]1O[C@@H](N2C=NC3=C2N=CN=C3N)[C@H](O)[C@@H]1OP(=O)([O-])[O-]
- an oxidized electron-transfer flavoprotein (MNXM53428; metacycM:ETF-Oxidized), C13H10N4O2*, charge -1, SMILES [*]CN1C2=CC(C)=C(C)C=C2N=C2C(=O)[N-]C(=O)N=C21

The same reaction in each source database:
- MetaCyc: 3-methylbutanoyl-CoA + an oxidized electron-transfer flavoprotein + H+ => 3-methylcrotonyl-CoA + a reduced electron-transfer flavoprotein
- ModelSEED: H+ + Isovaleryl-CoA + ETF-Oxidized = Dimethylacryloyl-CoA + ETF-Reduced

Names: 3-methylbutanoyl-CoA:(acceptor) oxidoreductase; 3-methylbutanoyl-CoA:acceptor oxidoreductase; RXN0-2301.c; isovaleroyl-coenzyme A dehydrogenase; isovaleryl-CoA dehydrogenase; isovaleryl-coenzyme A dehydrogenase; RXN0-2301.m
EC numbers: 1.3.8.-; 1.3.8.4 (isovaleryl-CoA dehydrogenase)
Source identifiers: MetaCyc RXN0-2301, ModelSEED rxn26011, ModelSEED rxn28614
MetaNetX MNXR123141
